RHEA:60124: sodorifen synthase

Enzyme classification: EC 4.2.3.205, sodorifen synthase
Equation: pre-sodorifen diphosphate = sodorifen + diphosphate
Left side:
- pre-sodorifen diphosphate [pre-sodorifen diphosphate(3−)]: CHEBI:143612; formula C16H27O7P2, charge -3; SMILES CC1=C(C)[C@@](C)(CC/C(C)=C/COP(=O)([O-])OP(=O)([O-])[O-])[C@H](C)[C@H]1C
Right side:
- sodorifen: CHEBI:143611; formula C16H26, charge 0; SMILES C=C1[C@@H](C)[C@]2(C)C(C)=C(C)[C@@](C)([C@H]2C)[C@H]1C
- diphosphate [diphosphate(3−)]: CHEBI:33019; formula HO7P2, charge -3; SMILES O=P([O-])([O-])OP(=O)([O-])O
Reaction SMILES (left to right): CC1=C(C)[C@@](C)(CC/C(C)=C/COP(=O)([O-])OP(=O)([O-])[O-])[C@H](C)[C@H]1C>>C=C1[C@@H](C)[C@]2(C)C(C)=C(C)[C@@](C)([C@H]2C)[C@H]1C.O=P([O-])([O-])OP(=O)([O-])O
Status: approved, chemically balanced.
Cross-references: MetaCyc RXN-20719; KEGG R12490

Enzymes curated in Swiss-Prot (1 proteins, 1 organisms):
- Serratia plymuthica (strain 4Rx13): sodD, Sodorifen synthase (P0DYA3; physiological direction left-to-right; experimental; PMID:30133268)

Literature: PMID:39332411, PMID:28408760, PMID:30133268, PMID:27231241
